# TRPC7 (transient receptor potential cation channel subfamily C member 7)

Organism: Homo sapiens
Source: PhosphoSitePlus regulatory sites

Modified sites with a known effect (1):
- S714 phosphorylation: APFNLVPsPKSFYYL | process: cytoskeletal reorganization | note: calcium levels decreased, organized alpha-SMA-containing stress fibers and OB-cadherin utilization at adherens junctions increased | PMID 26391658

Protein type: Channel, calcium; Membrane protein, integral; Membrane protein, multi-pass
UniProt: Q9HCX4
